Possible Homo sapiens genes, matched automatically to the figure's text: NELFCD, IFNG, TNF, IRF6, CSF2, PHC2, GRHPR

Caption: Schematic overview of the hypothesized biological pathway linking the acute exacerbation of chronic obstructive pulmonary disease (AECOPD) to major adverse cardiovascular events (MACE)
Paper: COPD and Cardiovascular Diseases: Biomarker-Guided Stratification and Therapeutic Perspectives. Melika Valizadeh, et al. J Clin Med. 2026 Jan;15(1). PMC12787191, F1
Pathway figure: COPD and Cardiovascular Diseases: Biomarker-Guided Stratification and Therapeutic Perspectives
